Pathway figure: Proposed biosynthetic pathway of two silent biosynthetic gene clusters in B
Paper: Genomics-Driven Activation of Silent Biosynthetic Gene Clusters in Burkholderia gladioli by Screening Recombineering System. Hanna Chen, et al. Molecules. 2021 Feb;26(3):700. PMC7866175, F5

Caption: The proposed biosynthetic pathway of two silent biosynthetic gene clusters in B. gladioli ATCC 10248. (a) The NRPS module architecture of biosynthetic pathway of Chr2C2 (bgdd). P: promoter Pgenta; Genta: gentamicin resistance gene; Bgdd A: nonribosomal peptide synthetase (NRPS) (b) The NRPS module architecture of biosynthetic pathway of Chr2C5 (hgdd). Hgdd A: Glyoxalase; Hgdd B: para-aminobenzoic acid (PABA) synthase; Hgdd C: NRPS.
